MONOMER-12966 (cpd27469) in ModelSEED biochemistry

Synonyms: Nsp10; an [Equine arteritis virus helicase]

MetaCyc MONOMER-12966

Formed in:
- MONOMER-12959 <=> MONOMER-12961 + MONOMER-12962 + MONOMER-12963 + MONOMER-12964 + MONOMER-12965 + MONOMER-12966 + MONOMER-12967 + MONOMER-12968 (rxn18085, EC 3.4.21.114)
- MONOMER-12960 <=> MONOMER-12965 + MONOMER-12966 + MONOMER-12967 + MONOMER-12968 (rxn25086, EC 3.4.21.114)
- H2O + MONOMER-12959 <=> MONOMER-12961 + MONOMER-12962 + MONOMER-12963 + MONOMER-12964 + MONOMER-12965 + MONOMER-12966 + MONOMER-12967 + MONOMER-12968 (rxn42759, EC 3.4.21.114)
- H2O + MONOMER-12960 <=> MONOMER-12965 + MONOMER-12966 + MONOMER-12967 + MONOMER-12968 (rxn48278)